MNXR168465: reaction in the MetaNetX namespace

Reaction: reduced [flavodoxin] (MNXM1090175) + acetyl-CoA (MNXM1104266) + CO2 (MNXM13) = oxidized [flavodoxin] (MNXM1090176) + pyruvate (MNXM23) + CoA (MNXM727276)
Not balanced or not checked.

The same reaction in each source database:
- Rhea 44140: oxidized [flavodoxin] + pyruvate + CoA + 2 H(+) = reduced [flavodoxin] + acetyl-CoA + CO2
